# UDP-alpha-D-galactose + GA2 <=> UDP + GA1
KEGG reaction R05111

## Equation
UDP-alpha-D-galactose + GA2 <=> UDP + GA1

## Compounds
  UDP (C00015, C9H14N2O12P2)
  UDP-alpha-D-galactose (C00052, C15H24N2O17P2)
  GA2 (C06135, C39H69N2O18R)
  GA1 (C06136, C45H79N2O23R)

## Substrate-product pairs
  UDP / UDP-alpha-D-galactose (RC00005)
  GA2 / GA1 (RC00049)

## Enzymes
  ganglioside galactosyltransferase (EC 2.4.1.62)

## Comment
  Same as: R05956
